CCC1 (SGD:S000004210)
GO-CAM causal activity model. Organism: Saccharomyces cerevisiae S288C.

Annotated activities:
- CCC1 has ferrous iron transmembrane transporter activity [mutant phenotype: PMID 11390404]
- CCC1 has manganese ion transmembrane transporter activity [mutant phenotype: PMID 11390404]
- CCC1 acts in intracellular calcium ion homeostasis [mutant phenotype: PMID 7941738]
- CCC1 acts in iron ion transport [mutant phenotype: PMID 11390404]
- CCC1 acts in intracellular manganese ion homeostasis [mutant phenotype: PMID 8866476]
- CCC1 acts in manganese ion transport [mutant phenotype: PMID 11390404]
- CCC1 acts in intracellular iron ion homeostasis [mutant phenotype: PMID 10713071]
Other statements:
- CCC1 (located in Golgi apparatus) [direct assay: PMID 8866476]
- CCC1 (located in fungal-type vacuole membrane) [high throughput direct assay: PMID 26928762]
- CCC1 (located in fungal-type vacuole) [direct assay: PMID 23708375]